Organisms with evidence: Oryza sativa, Zea mays, Arabidopsis thaliana, Arabidopsis thaliana
Source: PlantCyc 17.0

Reaction steps:
1. prenyl pyrophosphate + ATP => N6-(Δ2-isopentenyl)-adenosine 5'-triphosphate + pyrophosphate (EC 2.5.1.112)
   enzyme: DMAPP:ATP/ADP isopentenyltransferase [Arabidopsis thaliana], encoded by IPT5 (AT5G19040); evidence: PMID 14726522, 11313355, 11479373
   enzyme: DMAPP:ATP/ADP isopentenyltransferase [Arabidopsis thaliana], encoded by IPT4 (AT4G24650)
   enzyme: adenylate dimethylallyltransferase (ADP/ATP-dependent) [Zea mays], encoded by Zm00001d003869; evidence: PMID 18311542. Note: Prefers 5'-ATP/ADP over 5'-AMP
   enzyme: DMAPP:ATP/ADP isopentenyltransferase [Arabidopsis thaliana], encoded by IPT1 (AT1G68460); evidence: PMID 11479373, 11313355, 14726522. Note: Although At-IPT1 has been shown to be able to use AMP as a substrate, it is thought to use ADP and ATP preferentially.
2. N6-(Δ2-isopentenyl)-adenosine 5'-triphosphate + dioxygen + a reduced [NADPH-hemoprotein reductase] => trans-zeatin riboside triphosphate + an oxidized [NADPH-hemoprotein reductase] + H2O (EC 1.14.14)
   enzyme: cytokinin trans-hydroxylase [Arabidopsis thaliana], encoded by CYP735A1 (AT5G38450), CYP735A2 (AT1G67110); evidence: PMID 15280363
3. trans-zeatin riboside triphosphate + H2O => 2 H+ + trans-zeatin riboside pyrophosphate + phosphate
   no enzyme is linked to this step in the database
4. prenyl pyrophosphate + ADP => N6-(Δ2-isopentenyl)-adenosine 5'-pyrophosphate + pyrophosphate (EC 2.5.1.112)
   enzyme: DMAPP:ATP/ADP isopentenyltransferase [Arabidopsis thaliana], encoded by IPT5 (AT5G19040); evidence: PMID 14726522, 11313355, 11479373
   enzyme: DMAPP:ATP/ADP isopentenyltransferase [Arabidopsis thaliana], encoded by IPT4 (AT4G24650)
   enzyme: adenylate dimethylallyltransferase (ADP/ATP-dependent) [Zea mays], encoded by Zm00001d003869; evidence: PMID 18311542. Note: Prefers 5'-ATP/ADP over 5'-AMP
   enzyme: DMAPP:ATP/ADP isopentenyltransferase [Arabidopsis thaliana], encoded by IPT1 (AT1G68460); evidence: PMID 11479373, 11313355, 14726522. Note: Although At-IPT1 has been shown to be able to use AMP as a substrate, it is thought to use ADP and ATP preferentially.
5. N6-(Δ2-isopentenyl)-adenosine 5'-pyrophosphate + dioxygen + a reduced [NADPH-hemoprotein reductase] => trans-zeatin riboside pyrophosphate + an oxidized [NADPH-hemoprotein reductase] + H2O (EC 1.14.14)
   enzyme: cytokinin trans-hydroxylase [Arabidopsis thaliana], encoded by CYP735A1 (AT5G38450); evidence: PMID 15280363
6. trans-zeatin riboside pyrophosphate + H2O => H+ + trans-zeatin riboside monophosphate + phosphate
   no enzyme is linked to this step in the database
   follows step 3
7. prenyl pyrophosphate + AMP => N6-prenyladenosine 5'-phosphate + pyrophosphate (EC 2.5.1.27)
   enzyme: DMAPP:AMP isopentenyltransferase [Arabidopsis thaliana], encoded by IPT7 (AT3G23630); located in mitochondrion; evidence: PMID 11479373, 14726522, 15356331
   enzyme: DMAPP:AMP isopentenyltransferase [Arabidopsis thaliana], encoded by IPT8 (AT3G19160); evidence: PMID 11313355
   enzyme: DMAPP:AMP isopentenyltransferase [Arabidopsis thaliana], encoded by IPT3 (AT3G63110); located in plastid; evidence: PMID 11479373, 14726522, 15998742. Note: Over-expression of the IPT3 gene in Arabidopsis causes an increase in the production of N6-prenyladenosine 5'-phosphate (iPRMP).
   enzyme: adenylate dimethylallyltransferase (AMP-dependent) [Zea mays], encoded by Zm00001d003869; evidence: PMID 18311542. Note: Prefers 5'-ATP/ADP over 5'-AMP
   enzyme: DMAPP:AMP isopentenyltransferase [Arabidopsis thaliana], encoded by IPT1 (AT1G68460); evidence: PMID 11479373, 11313355, 14726522. Note: Although At-IPT1 has been shown to be able to use AMP as a substrate, it is thought to use ADP and ATP preferentially.
8. N6-prenyladenosine 5'-phosphate + dioxygen + a reduced [NADPH-hemoprotein reductase] => trans-zeatin riboside monophosphate + an oxidized [NADPH-hemoprotein reductase] + H2O (EC 1.14.14)
   enzyme: cytokinin trans-hydroxylase [Arabidopsis thaliana], encoded by CYP735A1 (AT5G38450), CYP735A2 (AT1G67110); evidence: PMID 15280363
9. trans-zeatin riboside monophosphate + H2O => trans-zeatin + D-ribofuranose 5-phosphate
   enzyme: trans-zeatin riboside monophosphate phosphoribohydrolase [Oryza sativa], encoded by LOG; located in cytosol; evidence: PMID 17287810. Note: The gene responsible for the "lonely guy" mutant phenotype in Oryza sativa Japonica Group has been identified by positional cloning and named LOG. The gene was expressed recombinantly and purified to homogeneity, and found to catalyze a phosphoribohydrolase reaction, converting N6-(Δ2-isopentenyl)-adenosine 5'-monophosphate to N6-dimethylallyladenine and D-ribose 5-phosphate in a single step. This conversion was previously believed to be catalyzed by two distinct reactions. The enzyme specifically recognizes monophosphate forms (it also recognizes trans-zeatin riboside monophosphate), and does not catalyze the reaction with the di- and triphosphate forms.
   follows step 6
10. N6-prenyladenosine 5'-phosphate + H2O => D-ribofuranose 5-phosphate + N6-dimethylallyladenine (EC 3.2.2)
   enzyme: N6-(Δ2-isopentenyl)-adenosine 5'-monophosphate phosphoribohydrolase [Oryza sativa], encoded by LOG; located in cytosol; evidence: PMID 17287810. Note: The gene responsible for the "lonely guy" mutant phenotype in Oryza sativa Japonica Group has been identified by positional cloning and named LOG. The gene was expressed recombinantly and purified to homogeneity, and found to catalyze a phosphoribohydrolase reaction, converting N6-(Δ2-isopentenyl)-adenosine 5'-monophosphate to N6-dimethylallyladenine and D-ribose 5-phosphate in a single step. This conversion was previously believed to be catalyzed by two distinct reactions. The enzyme specifically recognizes monophosphate forms (it also recognizes trans-zeatin riboside monophosphate), and does not catalyze the reaction with the di- and triphosphate forms.
   follows step 7
11. N6-dimethylallyladenine + H2O + an oxidized electron carrier => trans-zeatin + a reduced two electron carrier
   no enzyme is linked to this step in the database

Genes (10): IPT5, IPT4, Zm00001d003869, IPT1, CYP735A1, CYP735A2, IPT7, IPT8, IPT3, LOG

The pathway described above is: trans-zeatin biosynthesis

Identifier: PWY-2681
Pathway class: Cytokinin Biosynthesis
Linked pathways: prenyl pyrophosphate -> mevalonate pathway I (eukaryotes and bacteria)
Expected taxonomic range: Embryophyta
References: PMID 16665554, 14726522, 11479373, 11337393, 12231873, 402938, 4346747, 4311031, 809333, 11111046, 342386, 17287810, 15280363

Summary:
General Background Cytokinins play important physiological roles in plants, from promotion of cell division, to release of lateral buds from apical dominance or delay of senescence. Although their biological activity, signal transduction and metabolism have long been studied, much remains to be uncovered of their genetics and biosynthesis [PMID 11337393]. The natural cytokinins are adenine derivatives and can be classified by the configuration of their N6-side chain as either isoprenoid or aromatic cytokinins. The most prevalent cytokinins by far are those with an unsaturated isoprenoid side chain, and in particular those with a trans-hydroxylated N6-side chain, such as trans-zeatin and its derivatives. In terms of biological activity, it would seem that, at least in the plant Arabidopsis thaliana, two cytokinin species: trans-zeatin (tZ) and N6-dimethylallyladenine (iP), are considered to be active forms. By contrast, cis-zeatin (cZ) exhibits only low or no activity in this plant. It has been suggested that cis-zeatin might contribute to the synthesis of trans-zeatin through interconversion by a zeatin cis-trans-isomerase [PMID 12231873]. The biosynthesis of cis-zeatin is described in cis-zeatin biosynthesis. Multiple routes have been proposed for the biosynthesis of trans-zeatin. One pathway is described here. A second, tRNA pathway has been proposed based on the discovery that some tRNA molecules contain an isopentenyl adenosine (iPA) residue at the site adjacent to the anticodon [PMID 402938]. The modification is catalyzed by an enzyme that has been identified in various organisms including Escherichia coli [PMID 4346747], Saccharomyces cerevisiae [PMID 4311031], Lactobacillus acidophilus [PMID 809333], Homo sapiens [PMID 11111046] and Zea mays [PMID 342386]. About This Pathway The pathway thought to produce the majority of de novo cytokinins utilizes dimethylallyl diphosphate and AMP, ADP or ATP as substrates, and proceeds via the intermediate N6-(Δ2-isopentenyl)-adenosine 5'-monophosphate. The isopentenyl group of dimethylallyl diphosphate is transferred to the N6 of AMP, ADP or ATP, resulting in the production of N6-(Δ2-isopentenyl)-adenosine 5'-monophosphate, N6-(Δ2-isopentenyl)-adenosine 5'-diphosphate and N6-(Δ2-isopentenyl)-adenosine 5'-triphosphate, respectively. These reactions are catalyzed by a single enzyme, adenylate isopentenyltransferase. In Arabidopsis thaliana seven IPT genes have been identified [PMID 11313355, 11479373, 12734720]. It has been shown that an enzyme encoded by the LOG gene removes the phosphoribosyl group from N6-(Δ2-isopentenyl)-adenosine 5'-monophosphate, producing N6-dimethylallyladenine, which can be converted to the active trans-zeatin by a single hydroxylation reaction [PMID 17287810]. In addition, another hydroxylase in known to act on N6-(Δ2-isopentenyl)-adenosine 5'-monophosphate, N6-(Δ2-isopentenyl)-adenosine 5'-diphosphate and N6-(Δ2-isopentenyl)-adenosine 5'-triphosphate, converting them to trans-zeatin ribosides [PMID 15280363]. Following the removal of the phosphate groups from the di- and tri-phosphate forms, the product, trans-zeatin riboside monophosphate, is converted to the active form by the LOG-encoded phosphoribohydrolase [PMID 17287810]. Two possible sources exist for the prenyl group: the mevalonate pathway (MVA) and the methylerythritol phosphate pathway (MEP). In Arabidopsis thaliana, the plastidic MEP pathway is at the origin of the trans-zeatin species, whereas the cis-zeatin derivatives use the cytosolic MVA pathway [PMID 14726522].
